Reaction: H2O2 + 1,2-Bis(3,4-dimethoxyphenyl)propane-1,3-diol <-> 4 H2O + Veratraldehyde + 1-(3,4-Dimethylphenyl)ethane-1,2-diol (SABIO-RK)